MNXR136563: phosphatidate cytidylyltransferase

Reaction: acylglycerol 3-phosphate (MNXM10586) + CTP (MNXM1103718) = diphosphate (MNXM11) + CDP-acylglycerol (MNXM7155)
Not balanced or not checked.

The same reaction in each source database:
- ModelSEED rxn11217 (phosphatidate cytidylyltransferase; rll_86): CTP + acylglycerol 3-phosphate = PPi + CDP-acylglycerol
